Schematic diagram of the indole and suf-momL signaling cascade pathway
A novel stress response mechanism, triggered by indole, involved in quorum quenching enzyme MomL and iron-sulfur cluster in Muricauda olearia Th120. Yan Wang, et al. Sci Rep. 2017;7:4252. PMC5484670, F7
